MNXR118903: reaction in the MetaNetX namespace

Reaction: UDP-2-acetamido-2,6-dideoxy-beta-L-mannose + NAD(P) = UDP-2-acetamido-2,6-dideoxy-beta-L-lyxo-hex-4-ulose + NAD(P)H
Not balanced or not checked.
Compounds:
- UDP-2-acetamido-2,6-dideoxy-beta-L-mannose (MNXM1100476; keggC:C22259), C17H27N3O16P2, charge 0, SMILES CC(=O)N[C@H]1[C@@H](OP(=O)(O)OP(=O)(O)OC[C@H]2O[C@@H](N3C=CC(=O)NC3=O)[C@H](O)[C@@H]2O)O[C@@H](C)[C@H](O)[C@H]1O
- NAD(P) (MNXM137; metacycM:NAD-P-OR-NOP), C21H25N7O14P2*, charge -1, SMILES [*]O[C@@H]1[C@H](O)[C@@H](COP(=O)([O-])OP(=O)([O-])OC[C@H]2O[C@@H]([N+]3=CC=CC(C(N)=O)=C3)[C@H](O)[C@@H]2O)O[C@H]1N1C=NC2=C(N)N=CN=C21
- UDP-2-acetamido-2,6-dideoxy-beta-L-lyxo-hex-4-ulose (MNXM1100712; chebi:62377), C17H23N3O16P2, charge -2, SMILES CC(=O)N[C@H]1[C@@H](OP(=O)([O-])OP(=O)([O-])OC[C@H]2O[C@@H](N3C=CC(=O)NC3=O)[C@H](O)[C@@H]2O)O[C@@H](C)C(=O)[C@H]1O
- NAD(P)H (MNXM162231; metacycM:NADH-P-OR-NOP), C21H26N7O14P2*, charge -2, SMILES [*]O[C@@H]1[C@H](O)[C@@H](COP(=O)([O-])OP(=O)([O-])OC[C@H]2O[C@@H](N3C=CCC(C(N)=O)=C3)[C@H](O)[C@@H]2O)O[C@H]1N1C=NC2=C1N=CN=C2N
EC numbers: 1.1.1

The same reaction in each source database:
- MetaCyc RXN-14763: UDP-N-acetyl-beta-L-rhamnosamine + NAD(P)+ <= UDP-2-acetamido-2,6-dideoxy-beta-L-lyxo-4-hexulose + NAD(P)H + H+
- ModelSEED rxn45736: NAD-P-OR-NOP + UDP-N-acetyl-beta-L-rhamnosamine = H+ + NADH-P-OR-NOP + UDP-2-acetamido-2,6-dideoxy-beta-L-lyxo-4-hexulose
